AR (androgen receptor) (part 4 of 9)
Homo sapiens, OmniPath curated transcription factor targets

Targets, with the resources that list them, continued:
- GASK1B: HTRIdb; PMID 20610535
- GATA4: HTRIdb; PMID 20610535
- GATAD2A: HTRIdb; PMID 20610535
- GATAD2B (GATA zinc finger domain containing 2B): HTRIdb; PMID 20610535
- GATB: HTRIdb; PMID 20610535
- GBA1: HTRIdb; PMID 20610535
- GBA2: HTRIdb; PMID 20610535
- GBE1: HTRIdb; PMID 20610535
- GBF1: HTRIdb; PMID 20610535
- GBP2: HTRIdb; PMID 20610535
- GBP3: HTRIdb; PMID 20610535
- GBP5: HTRIdb; PMID 20610535
- GBP7: HTRIdb; PMID 20610535
- GBX2: HTRIdb; PMID 20610535
- GCC2: HTRIdb; PMID 20610535
- GCK: DoRothEA, HTRIdb, RegNetwork, TRED; PMID 20610535
- GCLC: HTRIdb; PMID 20610535
- GCLM: HTRIdb; PMID 20610535
- GCM1: HTRIdb; PMID 20610535
- GCNT1: HTRIdb; PMID 20610535
- GDAP2: HTRIdb; PMID 20610535
- GDI2: HTRIdb; PMID 20610535
- GDPD4: HTRIdb; PMID 20610535
- GDPD5: HTRIdb; PMID 20610535
- GEMIN5 (gem nuclear organelle associated protein 5): HTRIdb; PMID 20610535
- GEMIN8: HTRIdb; PMID 20610535
- GEN1: HTRIdb; PMID 20610535
- GET1: HTRIdb; PMID 20610535
- GET3: HTRIdb; PMID 20610535
- GFAP: HTRIdb; PMID 20610535
- GFM1: HTRIdb; PMID 20610535
- GFOD1: HTRIdb; PMID 20610535
- GFPT2: HTRIdb; PMID 20610535
- GFRA1: HTRIdb; PMID 20610535
- GGA2: HTRIdb; PMID 20610535
- GGCX: HTRIdb; PMID 20610535
- GGN: HTRIdb; PMID 20610535
- GGT5: HTRIdb; PMID 20610535
- GGT7: HTRIdb; PMID 20610535
- GHR: ARACNe-GTEx, DoRothEA, HTRIdb, ReMap; PMID 20610535
- GHSR: HTRIdb; PMID 20610535
- GIGYF2: HTRIdb; PMID 20610535
- GIN1: HTRIdb; PMID 20610535
- GINS4: HTRIdb; PMID 20610535
- GIPC2: HTRIdb; PMID 20610535
- GIT2: HTRIdb; PMID 20610535
- GJA1: HTRIdb; PMID 20610535
- GJC1 (gap junction protein gamma 1): HTRIdb; PMID 20610535
- GK: HTRIdb; PMID 20610535
- GK5: HTRIdb; PMID 20610535
- GKN1: HTRIdb; PMID 20610535
- GLB1L: HTRIdb; PMID 20610535
- GLB1L2: HTRIdb; PMID 20610535
- GLB1L3: HTRIdb; PMID 20610535
- GLCE: HTRIdb; PMID 20610535
- GLDC: HTRIdb; PMID 20610535
- GLG1: HTRIdb; PMID 20610535
- GLI2: HTRIdb; PMID 20610535
- GLI3: DoRothEA, HTRIdb, ReMap; PMID 20610535
- GLIPR1 (GLI pathogenesis related 1): HTRIdb; PMID 20610535
- GLIPR2: HTRIdb; PMID 20610535
- GLIS1: HTRIdb; PMID 20610535
- GLIS3: DoRothEA, HTRIdb, ReMap; PMID 20610535
- GLO1: HTRIdb; PMID 20610535
- GLP2R: HTRIdb; PMID 20610535
- GLRA1: HTRIdb; PMID 20610535
- GLRB: HTRIdb; PMID 20610535
- GLRX: CollecTRI, DoRothEA, DoRothEA-A, DoRothEA-reviews, HTRIdb; PMID 17721441, 20610535
- GLRX2 (glutaredoxin 2): HTRIdb; PMID 20610535
- GLS: HTRIdb; PMID 20610535
- GLT8D2: HTRIdb; PMID 20610535
- GLTP: HTRIdb; PMID 20610535
- GLUD1: HTRIdb; PMID 20610535
- GLUL: HTRIdb; PMID 20610535
- GLYCTK: HTRIdb; PMID 20610535
- GMDS: DoRothEA, HTRIdb, ReMap; PMID 20610535
- GMFG: HTRIdb; PMID 20610535
- GMNN (geminin DNA replication inhibitor): HTRIdb; PMID 20610535
- GMPPA: HTRIdb; PMID 20610535
- GMPR: HTRIdb; PMID 20610535
- GNA12: HTRIdb; PMID 20610535
- GNA13: HTRIdb; PMID 20610535
- GNA14: HTRIdb; PMID 20610535
- GNA15: HTRIdb; PMID 20610535
- GNAI1: HTRIdb; PMID 20610535
- GNAI3: HTRIdb; PMID 20610535
- GNAL: HTRIdb; PMID 20610535
- GNAQ: HTRIdb; PMID 20610535
- GNAS: HTRIdb; PMID 20610535
- GNB1L: HTRIdb; PMID 20610535
- GNB4: HTRIdb; PMID 20610535
- GNB5 (G protein subunit beta 5): HTRIdb; PMID 20610535
- GNE: HTRIdb; PMID 20610535
- GNG12: HTRIdb; PMID 20610535
- GNG4: HTRIdb; PMID 20610535
- GNG5: HTRIdb; PMID 20610535
- GNG7: HTRIdb; PMID 20610535
- GNL2 (G protein nucleolar 2): HTRIdb; PMID 20610535
- GNLY: HTRIdb; PMID 20610535
- GNMT (glycine N-methyltransferase): CollecTRI, DoRothEA, ExTRI, TRRUST; PMID 23883094, 23997240
- GNPAT: HTRIdb; PMID 20610535
- GNPNAT1: HTRIdb; PMID 20610535
- GNS: HTRIdb; PMID 20610535
- GOLGA4: HTRIdb; PMID 20610535
- GOLGA6C: HTRIdb; PMID 20610535
- GOLGA6L9: HTRIdb; PMID 20610535
- GOLGA8A: HTRIdb; PMID 20610535
- GOLGA8IP: HTRIdb; PMID 20610535
- GOLGA8J: HTRIdb; PMID 20610535
- GOLGB1: HTRIdb; PMID 20610535
- GOLIM4: HTRIdb; PMID 20610535
- GOLM2: HTRIdb; PMID 20610535
- GOLPH3: HTRIdb; PMID 20610535
- GON4L: HTRIdb; PMID 20610535
- GOPC: HTRIdb; PMID 20610535
- GORAB: HTRIdb; PMID 20610535
- GORASP1: HTRIdb; PMID 20610535
- GOT1: CollecTRI, DoRothEA, ExTRI, HTRIdb, RegNetwork, TRED; PMID 8843413, 20610535
- GPA33: HTRIdb; PMID 20610535
- GPANK1: HTRIdb; PMID 20610535
- GPAT3: HTRIdb; PMID 20610535
- GPATCH11 (G-patch domain containing 11): HTRIdb; PMID 20610535
- GPATCH2: HTRIdb; PMID 20610535
- GPATCH8 (G-patch domain containing 8): HTRIdb; PMID 20610535
- GPC3: HTRIdb; PMID 20610535
- GPC4: HTRIdb; PMID 20610535
- GPC5: HTRIdb; PMID 20610535
- GPC6: HTRIdb; PMID 20610535
- GPD1L: HTRIdb; PMID 20610535
- GPD2: HTRIdb; PMID 20610535
- GPHN: HTRIdb; PMID 20610535
- GPHRA: HTRIdb; PMID 20610535
- GPHRB (golgi pH regulator B): HTRIdb; PMID 20610535
- GPM6B: HTRIdb; PMID 20610535
- GPN1: HTRIdb; PMID 20610535
- GPR107: HTRIdb; PMID 20610535
- GPR108: HTRIdb; PMID 20610535
- GPR155 (G protein-coupled receptor 155): HTRIdb; PMID 20610535
- GPR156 (G protein-coupled receptor 156): HTRIdb; PMID 20610535
- GPR173: HTRIdb; PMID 20610535
- GPR176: HTRIdb; PMID 20610535
- GPR183: HTRIdb; PMID 20610535
- GPR3: HTRIdb; PMID 20610535
- GPR39: HTRIdb; PMID 20610535
- GPR45: HTRIdb; PMID 20610535
- GPR61: HTRIdb; PMID 20610535
- GPR63: HTRIdb; PMID 20610535
- GPR84: HTRIdb; PMID 20610535
- GPR87: HTRIdb; PMID 20610535
- GPRC5A: HTRIdb; PMID 20610535
- GPSM2: HTRIdb; PMID 20610535
- GPX1: HTRIdb; PMID 20610535
- GPX4: HTRIdb; PMID 20610535
- GRAMD2B: DoRothEA, HTRIdb, ReMap; PMID 20610535
- GRAP2: HTRIdb; PMID 20610535
- GRAPL: HTRIdb; PMID 20610535
- GRB10: CollecTRI, DoRothEA, DoRothEA-A, DoRothEA-reviews, HTRIdb, ReMap; PMID 20610535, 24931201
- GRB14 (growth factor receptor bound protein 14): HTRIdb; PMID 20610535
- GRB2: HTRIdb; PMID 20610535
- GREB1: CollecTRI, DoRothEA, ExTRI, TRRUST; PMID 16496412
- GREB1L: HTRIdb; PMID 20610535
- GREM1: HTRIdb; PMID 20610535
- GRHL1: HTRIdb; PMID 20610535
- GRHL2: DoRothEA, HTRIdb, ReMap; PMID 20610535
- GRHL3: HTRIdb; PMID 20610535
- GRIA1: HTRIdb; PMID 20610535
- GRIA3: HTRIdb; PMID 20610535
- GRID2 (glutamate ionotropic receptor delta type subunit 2): HTRIdb; PMID 20610535
- GRIK1 (glutamate ionotropic receptor kainate type subunit 1): HTRIdb; PMID 20610535
- GRIK2: DoRothEA, HTRIdb, ReMap; PMID 20610535
- GRIN2D: HTRIdb; PMID 20610535
- GRIP1: DoRothEA, HTRIdb, ReMap; PMID 20610535
- GRK3: CollecTRI, ExTRI, HTRIdb; PMID 17255468, 20610535
- GRK4: HTRIdb; PMID 20610535
- GRM1: HTRIdb; PMID 20610535
- GRM5: HTRIdb; PMID 20610535
- GRPR: HTRIdb; PMID 20610535
- GSAP: HTRIdb; PMID 20610535
- GSDMA: HTRIdb; PMID 20610535
- GSDME (gasdermin E): HTRIdb; PMID 20610535
- GSG1 (germ cell associated 1): HTRIdb; PMID 20610535
- GSK3B (glycogen synthase kinase 3 beta): CollecTRI, ExTRI, HTRIdb; PMID 18687691, 20127713, 20610535
- GSN: CollecTRI, GEREDB, HTRIdb; PMID 18673534, 20610535
- GSN-AS1: HTRIdb; PMID 20610535
- GSR: HTRIdb; PMID 20610535
- GSTA4: HTRIdb; PMID 20610535
- GSTCD: HTRIdb; PMID 20610535
- GSTO1: HTRIdb; PMID 20610535
- GSTO2: HTRIdb; PMID 20610535
- GTF2E1: HTRIdb; PMID 20610535
- GTF2F1: CollecTRI, DoRothEA, ExTRI, JASPAR, RegNetwork, TRED, TRRUST; PMID 12648523, 9238003
- GTF2F2: HTRIdb; PMID 20610535
- GTF2H5: HTRIdb; PMID 20610535
- GTF2I: HTRIdb; PMID 20610535
- GTF2IRD1: HTRIdb; PMID 20610535
- GTF2IRD2: HTRIdb; PMID 20610535
- GTF2IRD2B: HTRIdb; PMID 20610535
- GTF3C5 (general transcription factor IIIC subunit 5): HTRIdb; PMID 20610535
- GTPBP10: HTRIdb; PMID 20610535
- GUCA1B: HTRIdb; PMID 20610535
- GUCY1B1 (guanylate cyclase 1 soluble subunit beta 1): HTRIdb; PMID 20610535
- GUCY2C: HTRIdb; PMID 20610535
- GULP1: HTRIdb; PMID 20610535
- GXYLT2: HTRIdb; PMID 20610535
- GYG1: HTRIdb; PMID 20610535
- GYG2: HTRIdb; PMID 20610535
- GYPC: HTRIdb; PMID 20610535
- GYS2: HTRIdb; PMID 20610535
- GZF1: HTRIdb; PMID 20610535
- GZMK: HTRIdb; PMID 20610535
- H1-2: HTRIdb; PMID 20610535
- H1-3: HTRIdb; PMID 20610535
- H1-6: HTRIdb; PMID 20610535
- H1-8: HTRIdb; PMID 20610535
- H2AC12: HTRIdb; PMID 20610535
- H2AC17: HTRIdb; PMID 20610535
- H2AC18: HTRIdb; PMID 20610535
- H2AC8: HTRIdb; PMID 20610535
- H2AJ: HTRIdb; PMID 20610535
- H2AZ1: HTRIdb; PMID 20610535
- H2BC11: HTRIdb; PMID 20610535
- H2BC12: HTRIdb; PMID 20610535
- H2BC17: HTRIdb; PMID 20610535
- H2BC18: HTRIdb; PMID 20610535
- H2BC6: HTRIdb; PMID 20610535
- H3-3B: DoRothEA, HTRIdb, RegNetwork, TRED; PMID 20610535
- H3C15: HTRIdb; PMID 20610535
- H3C3: HTRIdb; PMID 20610535
- H4C9: HTRIdb; PMID 20610535
- H6PD: HTRIdb; PMID 20610535
- HABP4: HTRIdb; PMID 20610535
- HACD2: HTRIdb; PMID 20610535
- HACD3: HTRIdb; PMID 20610535
- HACE1: HTRIdb; PMID 20610535
- HADH (hydroxyacyl-CoA dehydrogenase): HTRIdb; PMID 20610535
- HAO1: HTRIdb; PMID 20610535
- HAO2: HTRIdb; PMID 20610535
- HAPLN2: HTRIdb; PMID 20610535
- HARBI1: HTRIdb; PMID 20610535
- HAUS2: HTRIdb; PMID 20610535
- HAUS4: HTRIdb; PMID 20610535
- HAUS6 (HAUS augmin like complex subunit 6): HTRIdb; PMID 20610535
- HAUS8 (HAUS augmin like complex subunit 8): HTRIdb; PMID 20610535
- HBEGF: HTRIdb; PMID 20610535
- HCN2: HTRIdb; PMID 20610535
- HCRTR1: HTRIdb; PMID 20610535
- HDAC3: HTRIdb; PMID 20610535
- HDAC4: DoRothEA, HTRIdb, ReMap; PMID 20610535
- HDAC8 (histone deacetylase 8): HTRIdb; PMID 20610535
- HDAC9: DoRothEA, HOCOMOCO, HTRIdb, ReMap; PMID 20610535
- HDC: HTRIdb; PMID 20610535
- HDDC2: HTRIdb; PMID 20610535
- HDGF (heparin binding growth factor): HTRIdb; PMID 20610535
- HDGFL3: HTRIdb; PMID 20610535
- HDLBP: HTRIdb; PMID 20610535
- HDX (highly divergent homeobox): HTRIdb; PMID 20610535
- HEBP2: HTRIdb; PMID 20610535
- HECA: HTRIdb; PMID 20610535
- HECTD1: HTRIdb; PMID 20610535
- HECTD2: HTRIdb; PMID 20610535
- HECW1 (HECT, C2 and WW domain containing E3 ubiquitin protein ligase 1): HTRIdb; PMID 20610535
- HECW2: HTRIdb; PMID 20610535
- HEG1: HTRIdb; PMID 20610535
- HELZ: HTRIdb; PMID 20610535
- HELZ2: HTRIdb; PMID 20610535
- HEPACAM: HTRIdb; PMID 20610535
- HERC2: HTRIdb; PMID 20610535
- HERC3: DoRothEA, HOCOMOCO, HTRIdb, ReMap; PMID 20610535
- HERC4: HTRIdb; PMID 20610535
- HERPUD1: HTRIdb; PMID 20610535
- HERPUD2: HTRIdb; PMID 20610535
- HEXD: HTRIdb; PMID 20610535
- HEY1: CollecTRI, ExTRI, HTRIdb; PMID 15684393, 20610535
- HEYL: HTRIdb; PMID 20610535
- HFE: HTRIdb; PMID 20610535
- HGS: HTRIdb; PMID 20610535
- HHAT (hedgehog acyltransferase): HTRIdb; PMID 20610535
- HHIP: HTRIdb; PMID 20610535
- HHIPL2: HTRIdb; PMID 20610535
- HHLA1: HTRIdb; PMID 20610535
- HIC1: HTRIdb; PMID 20610535
- HIC2: HTRIdb; PMID 20610535
- HIF1A: HTRIdb; PMID 20610535
- HIF3A: HTRIdb; PMID 20610535
- HIGD1A: CollecTRI, DoRothEA, HTRIdb, TFactS; PMID 11867260, 20610535
- HILPDA: HTRIdb; PMID 20610535
- HINT3: HTRIdb; PMID 20610535
- HIP1: HTRIdb; PMID 20610535
- HIP1R: HTRIdb; PMID 20610535
- HIPK1 (homeodomain interacting protein kinase 1): HTRIdb; PMID 20610535
- HIVEP1: HTRIdb; PMID 20610535
- HIVEP2: HTRIdb; PMID 20610535
- HIVEP3: DoRothEA, HTRIdb, ReMap; PMID 20610535
- HJV: DoRothEA, HTRIdb, PAZAR; PMID 20610535
- HK1: DoRothEA, HTRIdb, ReMap; PMID 20610535
- HK2: CollecTRI, DoRothEA, DoRothEA-A, DoRothEA-reviews, HTRIdb; PMID 20610535, 24931201
- HK3: KEGG
- HLA-DOB: HTRIdb; PMID 20610535
- HLCS: HTRIdb; PMID 20610535
- HLTF: HTRIdb; PMID 20610535
- HM13: HTRIdb; PMID 20610535
- HMBOX1: HTRIdb; PMID 20610535
- HMCN1: HTRIdb; PMID 20610535
- HMG20A: HTRIdb; PMID 20610535
- HMGA1: HTRIdb; PMID 20610535
- HMGA2: HTRIdb; PMID 20610535
- HMGCLL1: HTRIdb; PMID 20610535
- HMGCR: HTRIdb; PMID 20610535
- HMGN4: DoRothEA, HTRIdb, PAZAR; PMID 20610535
- HMGXB3: HTRIdb; PMID 20610535
- HMMR: CollecTRI, DoRothEA, ExTRI, GEREDB, HTRIdb, NTNU.Curated, TRRUST; PMID 18174258, 20610535
- HMOX1 (heme oxygenase 1): CollecTRI, DoRothEA, HTRIdb, TRRUST; PMID 11965035, 20610535
- HMOX2: HTRIdb; PMID 20610535
- HNMT: HTRIdb; PMID 20610535
- HNRNPA1: CollecTRI, DoRothEA, DoRothEA-A, DoRothEA-reviews, HTRIdb; PMID 20610535
- HNRNPC: HTRIdb; PMID 20610535
- HNRNPD: HTRIdb; PMID 20610535
- HNRNPK: HTRIdb; PMID 20610535
- HNRNPL: HTRIdb; PMID 20610535
- HNRNPLL: HTRIdb; PMID 20610535
- HNRNPM: HTRIdb; PMID 20610535
- HNRNPR: HTRIdb; PMID 20610535
- HNRNPU: HTRIdb; PMID 20610535
- HNRNPUL1: HTRIdb; PMID 20610535
- HOATZ: HTRIdb; PMID 20610535
- HOGA1: HTRIdb; PMID 20610535
- HOMER2: HTRIdb; PMID 20610535
- HOOK2: HTRIdb; PMID 20610535
- HOPX: HTRIdb; PMID 20610535
- HORMAD2: HTRIdb; PMID 20610535
- HOXB1: HTRIdb; PMID 20610535
- HOXB2: HTRIdb; PMID 20610535
- HOXB3: HTRIdb; PMID 20610535
- HOXB6: HTRIdb; PMID 20610535
- HOXB7: HTRIdb; PMID 20610535
- HOXB8: HTRIdb; PMID 20610535
- HOXC10: HTRIdb; PMID 20610535
- HOXC8: CollecTRI, DoRothEA, ExTRI, HTRIdb, RegNetwork, TRED; PMID 21047772, 20610535
- HOXC9: HTRIdb; PMID 20610535
- HP1BP3: HTRIdb; PMID 20610535
- HPCAL1: HTRIdb; PMID 20610535
- HPCAL4: HTRIdb; PMID 20610535
- HPGDS: HTRIdb; PMID 20610535
- HPS3: HTRIdb; PMID 20610535
- HPS4: HTRIdb; PMID 20610535
- HPSE2 (heparanase 2 (inactive)): HTRIdb; PMID 20610535
- HRCT1: HTRIdb; PMID 20610535
- HRH1 (histamine receptor H1): HTRIdb; PMID 20610535
- HS2ST1: HTRIdb; PMID 20610535
- HS3ST3A1: HTRIdb; PMID 20610535
- HS3ST3B1: HTRIdb; PMID 20610535
- HS6ST2: DoRothEA, HTRIdb, PAZAR; PMID 20610535
- HS6ST3: HTRIdb; PMID 20610535
- HSCB: HTRIdb; PMID 20610535
- HSD17B11: CollecTRI, DoRothEA, DoRothEA-A, DoRothEA-reviews, HTRIdb; PMID 20610535
- HSD17B12: HTRIdb; PMID 20610535
- HSD17B2: HTRIdb; PMID 20610535
- HSD17B3: HTRIdb; PMID 20610535
- HSF2: HTRIdb; PMID 20610535
- HSF2BP: HTRIdb; PMID 20610535
- HSFY1: HTRIdb; PMID 20610535
- HSH2D: HTRIdb; PMID 20610535
- HSPA12A: HTRIdb; PMID 20610535
- HSPA5 (heat shock protein family A (Hsp70) member 5): CollecTRI, GEREDB, HTRIdb; PMID 21125667, 20610535
- HSPB2: HTRIdb; PMID 20610535
- HSPB3: HTRIdb; PMID 20610535
- HSPBAP1: HTRIdb; PMID 20610535
- HSPG2: HTRIdb; PMID 20610535
- HTATIP2: HTRIdb; PMID 20610535
- HTR1B: HTRIdb; PMID 20610535
- HTR1D: HTRIdb; PMID 20610535
- HTR2B (5-hydroxytryptamine receptor 2B): HTRIdb; PMID 20610535
- HTR3A: HTRIdb; PMID 20610535
- HTR3E: HTRIdb; PMID 20610535
- HTR5A: HTRIdb; PMID 20610535
- HTR7: HTRIdb; PMID 20610535
- HTRA1: HTRIdb; PMID 20610535
- HTRA3: HTRIdb; PMID 20610535
- HTRA4: HTRIdb; PMID 20610535
- HTT: HTRIdb; PMID 20610535
- HVCN1: HTRIdb; PMID 20610535
- HYCC1: HTRIdb; PMID 20610535
- HYPK: HTRIdb; PMID 20610535
- IARS1: HTRIdb; PMID 20610535
- IBSP: CollecTRI, DoRothEA, GEREDB, HTRIdb, RegNetwork, TRED; PMID 17372929, 20610535
- ICA1L (islet cell autoantigen 1 like): HTRIdb; PMID 20610535
- ICE1: HTRIdb; PMID 20610535
- ICE2: HTRIdb; PMID 20610535
- ID1: HTRIdb; PMID 20610535
- ID2: HTRIdb; PMID 20610535
- ID3: HTRIdb; PMID 20610535
- IER2: HTRIdb; PMID 20610535
- IER3 (immediate early response 3): HTRIdb; PMID 20610535
- IER5: HTRIdb; PMID 20610535
- IFFO1: HTRIdb; PMID 20610535
- IFFO2: HTRIdb; PMID 20610535
- IFI16: CollecTRI, DoRothEA, HTRIdb, TRRUST; PMID 16494870, 20610535
- IFI44L: HTRIdb; PMID 20610535
- IFIH1: HTRIdb; PMID 20610535
- IFIT5: HTRIdb; PMID 20610535
- IFNAR1: DoRothEA, HTRIdb, RegNetwork, TRED; PMID 20610535
- IFNGR2 (interferon gamma receptor 2): HTRIdb; PMID 20610535
- IFNLR1: HTRIdb; PMID 20610535
- IFT122: HTRIdb; PMID 20610535
- IFT52: HTRIdb; PMID 20610535
- IFT54: HTRIdb; PMID 20610535
- IFT57: HTRIdb; PMID 20610535
- IFT80: HTRIdb; PMID 20610535
- IGBP1: HTRIdb; PMID 20610535
- IGDCC4 (immunoglobulin superfamily DCC subclass member 4): HTRIdb; PMID 20610535
- IGF1: CollecTRI, DoRothEA, ExTRI, HTRI, HTRIdb; PMID 17363459, 22739988, 24914937, 8580999
- IGF1R: CollecTRI, DoRothEA, DoRothEA-A, ExTRI, HTRIdb, ReMap, TRRUST; PMID 15033751, 17202144, 19250214, 19318566, 20610535
- IGF2BP1: HTRIdb; PMID 20610535
- IGF2BP2: HTRIdb; PMID 20610535
- IGF2BP2-AS1: HTRIdb; PMID 20610535
- IGF2BP3: HTRIdb; PMID 20610535
- IGF2R: HTRIdb; PMID 20610535
- IGFBP1: HTRIdb; PMID 20610535
- IGFBP3: CollecTRI, DoRothEA, DoRothEA-A, ExTRI, HTRIdb, IntAct, TRRUST; PMID 20610535, 23859805
- IGFBP5: ARACNe-GTEx, DoRothEA, HTRIdb, RegNetwork, TRED; PMID 20610535
- IGFBP7: HTRIdb; PMID 20610535
- IGFBPL1: HTRIdb; PMID 20610535
- IGLC1: HTRIdb; PMID 20610535
- IGLC2: HTRIdb; PMID 20610535
- IGLC3: HTRIdb; PMID 20610535
- IGLJ1: HTRIdb; PMID 20610535
- IGLV2-23: HTRIdb; PMID 20610535
- IGLV3-21: HTRIdb; PMID 20610535
- IGLV3-22 (immunoglobulin lambda variable 3-22): HTRIdb; PMID 20610535
- IGSF10 (immunoglobulin superfamily member 10): HTRIdb; PMID 20610535
- IGSF3: HTRIdb; PMID 20610535
- IGSF9: HTRIdb; PMID 20610535
- IKBIP: HTRIdb; PMID 20610535
- IKBKB: HTRIdb; PMID 20610535
- IKBKE: HTRIdb; PMID 20610535
- IKBKE-AS1: HTRIdb; PMID 20610535
- IKZF2: HTRIdb; PMID 20610535
- IKZF3: HTRIdb; PMID 20610535
- IL12A: CollecTRI, CytReg, ExTRI, HTRIdb; PMID 23941877, 26939703, 20610535
- IL12B: HTRIdb; PMID 20610535
- IL12RB2: HTRIdb; PMID 20610535
- IL13RA1: HTRIdb; PMID 20610535
- IL15 (interleukin 15): CollecTRI, ExTRI, HTRIdb; PMID 22653339, 20610535
- IL16: HTRIdb; PMID 20610535
- IL17D (interleukin 17D): HTRIdb; PMID 20610535
- IL17RC: HTRIdb; PMID 20610535
- IL17RD: HTRIdb; PMID 20610535
- IL17RE: HTRIdb; PMID 20610535
- IL18: CollecTRI, ExTRI, HTRIdb; PMID 15178407, 20610535
- IL19: HTRIdb; PMID 20610535
- IL1R2: HTRIdb; PMID 20610535
- IL1RAP: HTRIdb; PMID 20610535
- IL1RAPL1: HTRIdb; PMID 20610535
- IL1RAPL2: HTRIdb; PMID 20610535
- IL20RA: HTRIdb; PMID 20610535
- IL20RB: HTRIdb; PMID 20610535
- IL21R: HTRIdb; PMID 20610535
- IL22: HTRIdb; PMID 20610535
- IL22RA2: HTRIdb; PMID 20610535
- IL24: HTRIdb; PMID 20610535
- IL36R: HTRIdb; PMID 20610535
- IL4: CollecTRI, ExTRI, HTRIdb; PMID 23554843, 20610535
- IL4R: HTRIdb; PMID 20610535
- IL6: CollecTRI, DoRothEA, ExTRI, HTRIdb, RegNetwork, TRED; PMID 11049111, 11410519, 12237244, 17374439, 19074897, 19363165, 8824277, 20610535
- IL6R: HTRIdb; PMID 20610535
- IL6ST: DoRothEA, HTRIdb, RegNetwork, TRED; PMID 20610535
- IL7R: HTRIdb; PMID 20610535
- ILDR2: HTRIdb; PMID 20610535
- ILF3: HTRIdb; PMID 20610535
- ILKAP: HTRIdb; PMID 20610535
- ILRUN: HTRIdb; PMID 20610535
- IMMP2L: DoRothEA, HTRIdb, ReMap; PMID 20610535
- IMP3 (IMP U3 small nucleolar ribonucleoprotein 3): HTRIdb; PMID 20610535
- IMP4: HTRIdb; PMID 20610535
- IMPA2: HTRIdb; PMID 20610535
- IMPG1: HTRIdb; PMID 20610535
- IMPG2: HTRIdb; PMID 20610535
- INA: HTRIdb; PMID 20610535
- ING1: HTRIdb; PMID 20610535
- INKA2: HTRIdb; PMID 20610535
- INO80: HTRIdb; PMID 20610535
- INO80C: HTRIdb; PMID 20610535
- INPP1: HTRIdb; PMID 20610535
- INPP4B: CollecTRI, DoRothEA, ExTRI, HTRIdb, NTNU.Curated, ReMap; PMID 21224358, 20610535
- INPP5B: HTRIdb; PMID 20610535
- INPP5F: HTRIdb; PMID 20610535
- INSC: HTRIdb; PMID 20610535
- INSIG2: HTRIdb; PMID 20610535
- INSL5: HTRIdb; PMID 20610535
- INSR: CollecTRI, ExTRI, HTRIdb; PMID 20417685, 20610535
- INSYN2A: HTRIdb; PMID 20610535
- INTS12: HTRIdb; PMID 20610535
- INTS14: HTRIdb; PMID 20610535
- INTS4: HTRIdb; PMID 20610535
- INTS7 (integrator complex subunit 7): HTRIdb; PMID 20610535
- INTU: HTRIdb; PMID 20610535
- INVS: HTRIdb; PMID 20610535
- IP6K2: HTRIdb; PMID 20610535
- IP6K3: HTRIdb; PMID 20610535
- IPCEF1: HTRIdb; PMID 20610535
- IPO11: HTRIdb; PMID 20610535
- IPO13: HTRIdb; PMID 20610535
- IPO5: HTRIdb; PMID 20610535
- IPO9: HTRIdb; PMID 20610535
- IPPK: HTRIdb; PMID 20610535
- IQCH: HTRIdb; PMID 20610535
- IQCK: HTRIdb; PMID 20610535
- IQGAP1: DoRothEA, HTRIdb, ReMap; PMID 20610535
- IQGAP2: DoRothEA, HTRIdb, ReMap; PMID 20610535
- IQGAP3: HTRIdb; PMID 20610535
- IQSEC2 (IQ motif and Sec7 domain ArfGEF 2): HTRIdb; PMID 20610535
- IRAG1: HTRIdb; PMID 20610535
- IRAK1BP1: HTRIdb; PMID 20610535
- IRAK2: DoRothEA, HTRIdb, RegNetwork, TRED; PMID 20610535
- IREB2: HTRIdb; PMID 20610535
- IRF2: HTRIdb; PMID 20610535
- IRF2BP2: HTRIdb; PMID 20610535
- IRF2BPL: HTRIdb; PMID 20610535
- IRF4: HTRIdb; PMID 20610535
- IRS1: CollecTRI, ExTRI, HTRIdb; PMID 18521741, 20610535
- IRS2: CollecTRI, ExTRI, HTRIdb; PMID 19318566, 20610535
- IRX5: HTRIdb; PMID 20610535
- ISCU: HTRIdb; PMID 20610535
- IST1 (IST1 factor associated with ESCRT-III): HTRIdb; PMID 20610535
- ITCH: HTRIdb; PMID 20610535
- ITGA1: HTRIdb; PMID 20610535
- ITGA10: HTRIdb; PMID 20610535
- ITGA11: HTRIdb; PMID 20610535
- ITGA3: HTRIdb; PMID 20610535
- ITGA5: HTRIdb; PMID 20610535
- ITGA6: HTRIdb; PMID 20610535
- ITGA7: HTRIdb; PMID 20610535
- ITGAE: HTRIdb; PMID 20610535
- ITGAV: HTRIdb; PMID 20610535
- ITGB1: HTRIdb; PMID 20610535
- ITGB2: HTRIdb; PMID 20610535
- ITGB3: HTRIdb; PMID 20610535
- ITGB5: HTRIdb; PMID 20610535
- ITGB6: HTRIdb; PMID 20610535
- ITGB8: HTRIdb; PMID 20610535
- ITGBL1: HTRIdb; PMID 20610535
- ITPK1: HTRIdb; PMID 20610535
- ITPKA: HTRIdb; PMID 20610535
- ITPKB: HTRIdb; PMID 20610535
- ITPKC: HTRIdb; PMID 20610535
- ITPR1: DoRothEA, HTRIdb, ReMap; PMID 20610535
- ITPR2: DoRothEA, HTRIdb, PAZAR, ReMap; PMID 20610535
- ITPRID2: HTRIdb; PMID 20610535
- ITPRIP: HTRIdb; PMID 20610535
- ITPRIPL1: HTRIdb; PMID 20610535
- ITPRIPL2: HTRIdb; PMID 20610535
- ITSN1: ARACNe-GTEx, DoRothEA, HTRIdb, JASPAR, ReMap; PMID 20610535
- IWS1: HTRIdb; PMID 20610535
- IZUMO4: HTRIdb; PMID 20610535
- JADE1: HTRIdb; PMID 20610535
- JADE3: HTRIdb; PMID 20610535
- JAG1: HTRIdb; PMID 20610535
- JAGN1: HTRIdb; PMID 20610535
- JAK1: HTRIdb; PMID 20610535
- JAM3: HTRIdb; PMID 20610535
- JARID2: HTRIdb; PMID 20610535
- JAZF1 (JAZF zinc finger 1): ARACNe-GTEx, DoRothEA, HTRIdb, ReMap; PMID 20610535
- JCAD: HTRIdb; PMID 20610535
- JDP2: HTRIdb; PMID 20610535
- JKAMP: HTRIdb; PMID 20610535
- JMJD1C: HTRIdb; PMID 20610535
- JOSD1 (Josephin domain containing 1): HTRIdb; PMID 20610535
- JPH1: HTRIdb; PMID 20610535
- JPH2: HTRIdb; PMID 20610535
- JRK: HTRIdb; PMID 20610535
- JUN: CollecTRI, DoRothEA, DoRothEA-A, DoRothEA-reviews, ExTRI, GEREDB, HTRIdb, RegNetwork, TFactS, TRED, TRRUST; PMID 14614224, 16732317, 20148354, 20610535
- JUNB: HTRIdb; PMID 20610535
- KALRN: DoRothEA, HOCOMOCO, HTRIdb, ReMap; PMID 20610535
- KANK1: HTRIdb; PMID 20610535
- KANK2: HTRIdb; PMID 20610535
- KANK4: HTRIdb; PMID 20610535
- KANSL1: HTRIdb; PMID 20610535
- KANSL1L: HTRIdb; PMID 20610535
- KAT2B: CollecTRI, ExTRI, HTRIdb; PMID 11328859, 18945670, 23095762, 20610535
- KAT6B: DoRothEA, HTRIdb, ReMap; PMID 20610535
- KAT7: DoRothEA, HTRIdb, RegNetwork, TRED; PMID 20610535
- KAT8: HTRIdb; PMID 20610535
- KATNAL2: HTRIdb; PMID 20610535
- KAZN: DoRothEA, HTRIdb, ReMap; PMID 20610535
- KBTBD11: HTRIdb; PMID 20610535
- KCMF1: HTRIdb; PMID 20610535
- KCNA7: HTRIdb; PMID 20610535
- KCNAB1: HTRIdb; PMID 20610535
- KCNB1: HTRIdb; PMID 20610535
- KCND2 (potassium voltage-gated channel subfamily D member 2): HTRIdb; PMID 20610535
- KCND3: HTRIdb; PMID 20610535
- KCNE1: HTRIdb; PMID 20610535
- KCNE4: HTRIdb; PMID 20610535
- KCNH1: HTRIdb; PMID 20610535
- KCNH7: HTRIdb; PMID 20610535
- KCNIP2: HTRIdb; PMID 20610535
- KCNIP3: HTRIdb; PMID 20610535
- KCNIP4: HTRIdb; PMID 20610535
- KCNJ10: HTRIdb; PMID 20610535
- KCNJ15 (potassium inwardly rectifying channel subfamily J member 15): HTRIdb; PMID 20610535
- KCNJ16: HTRIdb; PMID 20610535
- KCNJ2: HTRIdb; PMID 20610535
- KCNJ5: HTRIdb; PMID 20610535
- KCNJ5-AS1: HTRIdb; PMID 20610535
- KCNJ6: HTRIdb; PMID 20610535
- KCNK12: HTRIdb; PMID 20610535
- KCNK2: HTRIdb; PMID 20610535
- KCNK3: HTRIdb; PMID 20610535
- KCNMA1: DoRothEA, HTRIdb, ReMap; PMID 20610535
- KCNMB2 (potassium calcium-activated channel subfamily M regulatory beta subunit 2): DoRothEA, HTRIdb, ReMap; PMID 20610535
- KCNN3: DoRothEA, HTRIdb, ReMap; PMID 20610535
- KCNN4: HTRIdb; PMID 20610535
- KCNQ3: DoRothEA, HTRIdb, ReMap; PMID 20610535
- KCNQ5: HTRIdb; PMID 20610535
- KCNT2: HTRIdb; PMID 20610535
- KCNU1: HTRIdb; PMID 20610535
- KCTD1: HTRIdb; PMID 20610535
- KCTD10: HTRIdb; PMID 20610535
- KCTD12: HTRIdb; PMID 20610535
- KCTD16 (potassium channel tetramerization domain containing 16): HTRIdb; PMID 20610535
- KCTD18: HTRIdb; PMID 20610535
- KCTD19: HTRIdb; PMID 20610535
- KCTD20: HTRIdb; PMID 20610535
- KCTD3: HTRIdb; PMID 20610535
- KCTD4: HTRIdb; PMID 20610535
- KCTD9: HTRIdb; PMID 20610535
- KDF1: HTRIdb; PMID 20610535
- KDM1A: CollecTRI, ExTRI, HTRIdb; PMID 16079795, 22052438, 20610535
- KDM1B: HTRIdb; PMID 20610535
- KDM2A: HTRIdb; PMID 20610535
- KDM4A: HTRIdb; PMID 20610535
- KDM4B: DoRothEA, HTRIdb, PAZAR, ReMap; PMID 20610535
- KDM4C: CollecTRI, DoRothEA, ExTRI, HTRIdb, ReMap; PMID 23698634, 20610535
- KDM5B: HTRIdb; PMID 20610535
- KDSR: HTRIdb; PMID 20610535
- KHDRBS1: CollecTRI, ExTRI, HTRIdb; PMID 18273831, 20610535
- KHDRBS3: DoRothEA, HTRIdb, ReMap; PMID 20610535
- KIAA0319: HTRIdb; PMID 20610535
- KIAA0319L: HTRIdb; PMID 20610535
- KIAA0408: HTRIdb; PMID 20610535
- KIAA0513 (KIAA0513): HTRIdb; PMID 20610535
- KIAA0586: HTRIdb; PMID 20610535
- KIAA0753: HTRIdb; PMID 20610535
- KIAA1217: CollecTRI, DoRothEA, DoRothEA-A, HTRIdb, ReMap, TFactS; PMID 17624924, 20610535
- KIAA1586: HTRIdb; PMID 20610535
- KIAA1755: HTRIdb; PMID 20610535
- KIAA1958: HTRIdb; PMID 20610535
- KIAA2013: HTRIdb; PMID 20610535
- KIDINS220: HTRIdb; PMID 20610535
- KIF13A: HTRIdb; PMID 20610535
- KIF13B: HTRIdb; PMID 20610535
- KIF14: HTRIdb; PMID 20610535
- KIF16B: HTRIdb; PMID 20610535
- KIF17: HTRIdb; PMID 20610535
- KIF1B: HTRIdb; PMID 20610535
- KIF20B: HTRIdb; PMID 20610535
- KIF23: HTRIdb; PMID 20610535
- KIF24: HTRIdb; PMID 20610535
- KIF25: HTRIdb; PMID 20610535
- KIF27: HTRIdb; PMID 20610535
- KIF3B: HTRIdb; PMID 20610535
- KIF3C: HTRIdb; PMID 20610535
- KIF5C: HTRIdb; PMID 20610535
- KIF6: HTRIdb; PMID 20610535
- KIF9: HTRIdb; PMID 20610535
- KIFAP3: HTRIdb; PMID 20610535
- KIRREL1 (kirre like nephrin family adhesion molecule 1): HTRIdb; PMID 20610535
- KIRREL3 (kirre like nephrin family adhesion molecule 3): HTRIdb; PMID 20610535
- KISS1: CollecTRI, DoRothEA, ExTRI, TRRUST; PMID 18331266, 24914937
- KISS1R (KISS1 receptor): CollecTRI, DoRothEA, TRRUST; PMID 18331266
- KITLG: HTRIdb; PMID 20610535
- KLF12: HTRIdb; PMID 20610535
- KLF13: HTRIdb; PMID 20610535
- KLF17: HTRIdb; PMID 20610535
- KLF2: HTRIdb; PMID 20610535
- KLF3: HTRIdb; PMID 20610535
- KLF4: HTRIdb; PMID 20610535
- KLF5: CollecTRI, DoRothEA, DoRothEA-A, HTRIdb, RegNetwork, TRED, TRRUST; PMID 19460858, 20610535
- KLF6: HTRIdb; PMID 20610535
- KLF7: HTRIdb; PMID 20610535
- KLF9: DoRothEA, HTRIdb, ReMap; PMID 20610535
